Target: APOL5
Organism: Homo sapiens
Identifier: Q9BWW9
Protein name: Apolipoprotein L5

Regulation collected from pathway and interaction resources:
1. Binding partners, no direction known: ABL1 [DOMINO, SPIKE; PMID 17474147]; CRK [DOMINO, SPIKE; PMID 17474147]; FYN [DOMINO, SPIKE; PMID 17474147]; GRB2 [DOMINO, SPIKE; PMID 17474147]; NCK1 [DOMINO, SPIKE; PMID 17474147]; PIK3R1 [DOMINO, SPIKE; PMID 17474147]; SRC [DOMINO, SPIKE; PMID 17474147]

Intercellular roles and location: ecm, intracellular, transmembrane